Cholesterol metabolism in Plasmodium berghei
Subsystem of iAM_Pb448, a genome-scale metabolic model of Plasmodium berghei. It holds 1 reaction and 1 gene.
The model file names no subsystems; reactions are grouped by the subsystem or pathway that their identifiers have in BiGG, VMH, KEGG or MetaCyc, so a group may be only a fragment of its pathway.

1. Farnesyltranstransferase, EC 2.5.1.29
   Farnesyl diphosphate + Isopentenyl diphosphate → Geranylgeranyl diphosphate + Diphosphate  (cytosol)
   Genes: PBANKA_090160